Organism: Homo sapiens
Assembly: Heterodimer

Components:
peptide antigen (CHEBI:166824), 1 copy
HLA-E (HLA class I histocompatibility antigen, alpha chain E, UniProt P13747), 1 copy
B2M (Beta-2-microglobulin, UniProt P61769), 1 copy

Reactome: R-HSA-167755
PDB structures: 7P4B, 3AM8, 1MHE, 3BZF, 3BZE, 1KTL, 6GHN, 6GH4, 6GH1, 6GGM, 6GL1
Evidence: physical interaction evidence used in manual assertion (ECO:0000353); wwpdb:1KPR
References: PMID 35705051, PMID 9660937

Complex: Nonclassical MHC Ib complex, HLA-E-B2M
Complex Portal accession: CPX-26547

Antigen-presenting major histocompatibility complex which presents the bound peptide antigen to CD8+ cytotoxic T-lymphocytes .The complex assembles in the endoplasmic reticulum and is transported to the cell surface. Presents a signal sequence peptide from the classical MHC Ia molecules (VL9) to NKG2x-CD94 receptors expressed on natural killer (NK) cells and specific CD8 T cell populations this regulating NK cell-mediated lysis

Properties: Two membrane-distal domains (alpha-1 and alpha-2) form a groove that binds to a peptide of 8-11 amino acids. B2M stabilizes the conformational orientation of the peptide binding groove associating with a third domain (alpha-3) and restricts the peptide length in the groove.

Gene Ontology: antigen processing and presentation of exogenous peptide antigen via MHC class Ib (GO:0002477); MHC class Ib protein complex (GO:0032398); regulation of natural killer cell mediated immunity (GO:0002715); MHC class I receptor activity (GO:0032393)